Relations of Homo sapiens thioredoxin dithiol in Recon X, through Pathway Commons
The pairs below are inferred automatically from reactions and complexes. Any citations are for those, not for the pair itself.

thioredoxin dithiol is produced from L-alanine [PMID 1874447, 1998498, 2176490, 2785919, 3170595, 10591208 and 8 more]; L-argininium(1+) [PMID 10591208, 12032145, 12080052, 15461802, 15489334, 16195549]; L-asparagine [PMID 1874447, 1998498, 2176490, 2785919, 3170595, 10591208 and 8 more]; L-aspartate(1-) [PMID 1874447, 1998498, 2176490, 2785919, 3170595, 10591208 and 8 more]; L-cysteine [PMID 1874447, 1998498, 2176490, 2785919, 3170595, 10591208 and 8 more]; L-glutamate(1-) [PMID 1874447, 1998498, 2176490, 2785919, 3170595, 10591208 and 8 more]; L-glutamine [PMID 1874447, 1998498, 2176490, 2785919, 3170595, 10591208 and 8 more]; L-histidine [PMID 1874447, 1998498, 2176490, 2785919, 3170595, 10591208 and 8 more]; L-isoleucine [PMID 1874447, 1998498, 2176490, 2785919, 3170595, 10591208 and 8 more]; L-leucine [PMID 1874447, 1998498, 2176490, 2785919, 3170595, 10591208 and 8 more]; L-lysinium(1+) [PMID 1874447, 1998498, 2176490, 2785919, 3170595, 10591208 and 8 more]; L-methionine [PMID 1874447, 1998498, 2176490, 2785919, 3170595, 10591208 and 8 more]; L-phenylalanine [PMID 1874447, 1998498, 2176490, 2785919, 3170595, 10591208 and 8 more]; L-proline [PMID 1874447, 1998498, 2176490, 2785919, 3170595, 10591208 and 8 more]; L-serine [PMID 1874447, 1998498, 2176490, 2785919, 3170595, 10591208 and 8 more]; L-threonine [PMID 1874447, 1998498, 2176490, 2785919, 3170595, 10591208 and 8 more]; L-tryptophan [PMID 1874447, 1998498, 2176490, 2785919, 3170595, 10591208 and 8 more]; L-tyrosine [PMID 1874447, 1998498, 2176490, 2785919, 3170595, 10591208 and 8 more]; L-valine [PMID 1874447, 1998498, 2176490, 2785919, 3170595, 10591208 and 8 more]; dADP(3-) [PMID 5553404, 5671058]; dATP(4-) [PMID 6121703, 8074691]; dCTP [PMID 6121703, 8074691]; dGDP(3-) [PMID 5553404, 5671058]; dGTP [PMID 6121703, 8074691]; dUTP [PMID 6121703, 6997299, 8074691, 8483833].
thioredoxin dithiol is produced from glycine [PMID 1874447, 1998498, 2176490, 2785919, 3170595, 10591208 and 8 more]; thioredoxin disulfide [PMID 5553404, 5671058, 6121703, 6997299, 8074691, 8483833 and 5 more].
thioredoxin dithiol is used to produce adenosine 3',5'-bismonophosphate(4-); dADP(3-) [PMID 14729598]; dATP(4-) [PMID 6121703, 8074691]; dCDP(3-) [PMID 14729598]; dCTP [PMID 6121703, 8074691]; dGDP(3-) [PMID 14729598]; dGTP [PMID 6121703, 8074691]; dUDP(3-) [PMID 14729598]; dUTP [PMID 6121703, 6997299, 8074691, 8483833]; hydrogensulfite; thioredoxin disulfide [PMID 5553404, 5671058, 6121703, 6997299, 8074691, 8483833 and 3 more].
thioredoxin dithiol reacts with 3'-phosphonato-5'-adenylyl sulfate(4-); ADP [PMID 14729598]; CDP(3-) [PMID 14729598]; CTP(4-) [PMID 6121703, 8074691]; UDP(3-) [PMID 14729598]; UTP(4-) [PMID 6121703, 6997299, 8074691, 8483833].